Organism: Homo sapiens
Source: HGNC, mainclass

Members (4):
ERCC5, EXO1, FEN1, GEN1

Category: Rad2/XPG endonuclease family